Type: protein
Organism: Homo sapiens

Curated causal relations that act on it:
1. Neutrophil_activation (phenotype) up-regulates [this protein] (indirect).
  Evidence (PMID 35022267; Homo sapiens, neutrophil): Chemotherapy-induced infiltration of neutrophils promotes pancreatic cancer metastasis via [this protein]/AXL signalling axis. neutrophils are recruited to the metastatic liver via CXCL1 and 2 secretion by metastatic tumour cells. These neutrophils express growth arrest specific 6 ([this protein]) which leads to AXL receptor activation on tumour cells enabling their regrowth.Taken together, these results show that the neutrophil attracting cytokines Cxcl1 and 2 are highly expressed in metastatic livers in response to gemcitabine withdrawal and this favours CXCR2-dependent recruitment of neutrophils at the hepatic metastatic site.
2. GGCX (Vitamin K-dependent gamma-carboxylase) up-regulates the activity of [this protein] by carboxylation.
  Evidence (PMID 31226734; Homo sapiens): Thus, vitamin K acts as a cofactor for GGCX via the vitamin K cycle and exerts physiological effects through its regulation of VKDPs [29]. More than 20 VKDPs have been found. Osteocalcin promotes bone formation, and blood coagulation factors II, VII, IX, and X activate blood coagulation. Matrix Gla protein suppresses cardiovascular calcification, and brain-expressed Gas 6 promotes neural differentiation [29]. GGCX is an enzyme that converts glutamic acid (Glu) residues to Gla residues, so that the Gla-containing proteins can exert various physiological actions such as blood coagulation and bone formation.
3. NFIA (Nuclear factor 1 A-type) down-regulates the quantity of [this protein] by transcriptional regulation.
  Evidence (PMID 31838646; Mus musculus): By integrating transcriptomic profiling (RNA-seq) of Nfia- and Nfix-deficient GNPs with epigenomic profiling (ChIP-seq against NFIA, NFIB and NFIX, and DNase I hypersensitivity assays), we reveal that these transcription factors share a large set of potential transcriptional targets, suggestive of complementary roles for these NFI family members in promoting neural development
4. NFIB (Nuclear factor 1 B-type) down-regulates the quantity of [this protein] by transcriptional regulation.
  Evidence (PMID 31838646; Mus musculus): By integrating transcriptomic profiling (RNA-seq) of Nfia- and Nfix-deficient GNPs with epigenomic profiling (ChIP-seq against NFIA, NFIB and NFIX, and DNase I hypersensitivity assays), we reveal that these transcription factors share a large set of potential transcriptional targets, suggestive of complementary roles for these NFI family members in promoting neural development
5. NFIX (Nuclear factor 1 X-type) down-regulates the quantity of [this protein] by transcriptional regulation.
  Evidence (PMID 31838646; Mus musculus): By integrating transcriptomic profiling (RNA-seq) of Nfia- and Nfix-deficient GNPs with epigenomic profiling (ChIP-seq against NFIA, NFIB and NFIX, and DNase I hypersensitivity assays), we reveal that these transcription factors share a large set of potential transcriptional targets, suggestive of complementary roles for these NFI family members in promoting neural development

Regulated entity: GAS6
Identifier: Q14393
Protein name: Growth arrest-specific protein 6